Lincomycin Action Pathway
Source: PathBank, through Pathway Commons. Organism: Homo sapiens.
Pathway Commons derived these pairs by rule from the database's reactions. Any PMIDs belong to those reactions, and may not test the pair.

Relations between its molecules:
- ATP is used to produce adenosine 5'-monophosphate, diphosphate(4-).

Genes (0): 
Small molecules (3): ATP; adenosine 5'-monophosphate; diphosphate(4-)